Insulin-like growth factor receptors and their ligands
Targeting the insulin-like growth factor pathway in hepatocellular carcinoma. Mónica Enguita-Germán, et al. World J Hepatol. 2014 Oct 27;6(10):716-737. PMC4209417, F1

Insulin-like growth factor receptors and their ligands. The insulin-like growth factor (IGF) system is composed of three receptors: IGF-IR, IGF-IIR and insulin receptor (IR). IGF-IR is the main receptor of the IGF system. It can bind IGF-I and IGF-II with high affinity. IGF-IIR is a negative regulator of the pathway that binds IGF-II and promotes IGF-II degradation. Finally, IR mediates insulin signaling. Two IR isoforms exist: the adult IR-B isoform that binds insulin and the fetal IR-A isoform, that can bind IGF-II in addition to insulin promoting mitogenic signaling. The IR-A isoform is commonly overexpressed in hepatocellular carcinoma (HCC). IR isoforms can form IR-A/IR-B hybrids which behave as IR-A receptors. Moreover, HR-A or HR-B hybrid receptors can be formed between IGF-IR and IR-A or IR-B respectively. These hybrid receptors lack high affinity binding to insulin and act, similar to the IGF-IR receptor, promoting proliferation and survival.

Automatic matches of the figure's words to Homo sapiens gene names (unchecked): IGF2R, IGF1, IGF2, AGFG1, IGF1R
